Pathway: CDP-diacylglycerol biosynthesis
Organism: Shewanella denitrificans (strain OS217 / ATCC BAA-1090 / DSM 15013)

Class: Phospholipid metabolism

Sub-pathway: CDP-diacylglycerol from sn-glycerol 3-phosphate
Step 1 of 3: Glycerol-3-phosphate acyltransferase, gene plsB (Sden_3514), UniProt Q12ID7, EC 2.3.1.15
  sn-glycerol 3-phosphate + an acyl-CoA = a 1-acyl-sn-glycero-3-phosphate + CoA [RHEA:15325]
  Location: Cell inner membrane; Peripheral membrane protein; Cytoplasmic side
  Evidence for the pathway: by sequence model
